Organism: Vibrio parahaemolyticus RIMD 2210633
Source: RegPrecise 3
Regulator type: Transcription factor
Regulation mode: repressor
Size: 20 genes in 15 operons
Method: comparative genomics reconstruction; positions are relative to the first gene's start codon

Regulated operons:
Operon folD
  Site: AGGCAAACGTTTGCGT at -87 (score 6.1)
  folD (VP0879): Methylenetetrahydrofolate dehydrogenase (NADP+) (EC 1.5.1.5) / Methenyltetrahydrofolate cyclohydrolase (EC 3.5.4.9)
Operon guaA
  Site: ACGTAAACGTTTGCTT at -91 (score 5.9)
  guaA (VP0617): GMP synthase (EC 6.3.5.2)
Operon purB
  Site: GCGCAAACGTTTGCGC at -89 (score 5.6)
  purB (VP1128): Adenylosuccinate lyase (EC 4.3.2.2)
Operon purC
  Site: AGGCAAACGTTTGCTT at -134 (score 6.1)
  purC (VP1263): Phosphoribosylaminoimidazole-succinocarboxamide synthase (EC 6.3.2.6)
Operon purE-purK
  Site: ACGCAAACGTTTGCTT at -88 (score 6.2)
  purE (VP3036): Phosphoribosylaminoimidazole carboxylase catalytic subunit (EC 4.1.1.21)
  purK (VP3037): Phosphoribosylaminoimidazole carboxylase ATPase subunit (EC 4.1.1.21)
Operon xanP
  Site: TAGCAAACGATTGCTT at -166 (score 5.2)
  xanP (VP0156): Xanthine permease
Operon fhs
  Site: GCGCAAACGTTTGCGC at -85 (score 5.6)
  fhs (VPA0834): Formate--tetrahydrofolate ligase (EC 6.3.4.3)
Operon upp
  Site: TAGCAAACGTTTGCGT at -114 (score 5.8)
  upp (VP2284): Uracil phosphoribosyltransferase (EC 2.4.2.9)
Operon purM-purN
  Site: ACGCAAACGTTTGCTA at -82 (score 5.8)
  purM (VP2285): Phosphoribosylformylglycinamidine cyclo-ligase (EC 6.3.3.1)
  purN (VP2286): Phosphoribosylglycinamide formyltransferase (EC 2.1.2.2)
Operon purL
  Site: ACGCAAACGGTTGCTT at -159 (score 5.9)
  purL (VP0666): Phosphoribosylformylglycinamidine synthase, synthetase subunit (EC 6.3.5.3) / Phosphoribosylformylglycinamidine synthase, glutamine amidotransferase subunit (EC 6.3.5.3)
Operon gsk
  Site: CAGCAAACGTTTGCTA at -94 (score 5.1)
  gsk (VP1132): Inosine-guanosine kinase (EC 2.7.1.73)
Operon purT
  Site: AAGCAAACGTTTGCTT at -83 (score 6.2)
  purT (VP1297): Phosphoribosylglycinamide formyltransferase 2 (EC 2.1.2.-)
Operon cvpA-purF
  Site: AAGAAAACGTTTGCGT at -63 (score 6)
  cvpA (VP2186): Colicin V production protein
  purF (VP2185): Amidophosphoribosyltransferase (EC 2.4.2.14)
Operon purH-VP2897-purD
  Site: TGCCAAACGATTGCGC at -196 (score 4.2)
  purH (VP2896): IMP cyclohydrolase (EC 3.5.4.10) / Phosphoribosylaminoimidazolecarboxamide formyltransferase (EC 2.1.2.3)
  VP2897: hypothetical protein
  purD (VP2898): Phosphoribosylamine--glycine ligase (EC 6.3.4.13)
Operon glyA
  Site: ACGAAAACGTTTGCGT at -74 (score 6.1)
  glyA (VP0715): Serine hydroxymethyltransferase (EC 2.1.2.1)

Regulon: PurR regulon
Biological process: Purine metabolism
Effector: Hypoxanthine; Guanine
Regulator family: LacI
Regulator locus tag: VP1030
Regulog: PurR - Vibrionales
